Organisms with evidence: Saccharopolyspora erythraea, Saccharopolyspora erythraea NRRL 2338, Micromonospora megalomicea
Source: MetaCyc
The source copy stores no step order; order and directions below are inferred from shared metabolites.

Reaction steps:
1. propanoyl-CoA + 6 (S)-methylmalonyl-CoA + 6 NADPH + 12 H+ => 6-deoxyerythronolide B + 7 coenzyme A + 6 CO2 + H2O + 6 NADP+ (EC 2.3.1.94)
   enzyme: 6-deoxyerythronolide B synthase [Saccharopolyspora erythraea], encoded by eryA1 (Q03131) + eryA2 (Q03132) + eryA3 (Q03133); cofactors: 4'-phosphopantetheine
2. 6-deoxyerythronolide B + oxygen + 2 reduced ferredoxin [iron-sulfur] cluster + 2 H+ => erythronolide B + H2O + 2 oxidized ferredoxin [iron-sulfur] cluster (EC 1.14.15.35)
   enzyme: 6-deoxyerythronolide B 6S-monooxygenase, gene not recorded; cofactors: heme b
   enzyme: 6-deoxyerythronolide B monooxygenase [Saccharopolyspora erythraea], encoded by eryF
3. dTDP-β-L-mycarose + erythronolide B <=> 3-α-mycarosylerythronolide B + dTDP + H+ (EC 2.4.1.328)
   enzyme: dTDP-L-mycarosyl: erythronolide B mycarosyltransferase [Saccharopolyspora erythraea], encoded by eryBV (A4F7N6)
4. dTDP-D-desosamine + 3-α-mycarosylerythronolide B => erythromycin D + dTDP + H+ (EC 2.4.1.278)
   enzyme: 3-L-mycarosyl erythronolide B desosaminyltransferase [Saccharopolyspora erythraea], encoded by eryCIII (SACE_0726) + eryCII (SACE_0725)
5. erythromycin D + oxygen + NADPH + H+ => erythromycin C + H2O + NADP+ (EC 1.14.13.154)
   enzyme: erythromycin D C-12 hydroxylase, gene not recorded
   enzyme: erythromycin D C-12 monooxygenase [Saccharopolyspora erythraea], encoded by eryK (SACE_0713); cofactors: heme b
   enzyme: erythromycin D C-12 monooxygenase [Micromonospora megalomicea], encoded by megK
6. S-adenosyl-L-methionine + erythromycin C => S-adenosyl-L-homocysteine + erythromycin A + H+ (EC 2.1.1.254)
   enzyme: erythromycin C 3''-o-methyltransferase [Saccharopolyspora erythraea], encoded by eryG (SACE_0728)
7. S-adenosyl-L-methionine + erythromycin D => S-adenosyl-L-homocysteine + erythromycin B + H+ (EC 2.1.1.254)
   enzyme: erythromycin D 3''-o-methyltransferase [Saccharopolyspora erythraea], encoded by eryG (SACE_0728)
   follows step 4
8. erythromycin B + oxygen + NADPH + H+ => erythromycin A + H2O + NADP+ (EC 1.14.13.154)
   enzyme: erythromycin B 12 monooxygenase [Saccharopolyspora erythraea], encoded by eryK (SACE_0713); cofactors: heme b

Genes (10): eryA1, eryA2, eryA3, eryF, eryBV, eryCIII, eryCII, eryK, megK, eryG

This is the pathway superpathway of erythromycin biosynthesis (without sugar biosynthesis)

Identifier: PWY-6975
Pathway class: Macrolide Antibiotic Biosynthesis
Sub-pathways: erythromycin D biosynthesis; erythromycin A biosynthesis
Expected taxonomic range: Bacteria
